ATP-dependent RNA helicase DDX47/RRP3
KEGG ortholog K14777
Symbol: DDX47, RRP3
EC: 5.6.2.7

Functional classification
  KEGG Orthology (KO) > Brite Hierarchies > Protein families: genetic information processing > Ribosome biogenesis
  Enzymes > 5. Isomerases > 5.6  Isomerases altering macromolecular conformation > 5.6.2  Enzymes altering nucleic acid conformation > 5.6.2.7  DEAD-box RNA helicase
  Ribosome biogenesis > Eukaryotic type > 90S particles > Helicases

Genes in model organisms
  Homo sapiens (human): DDX47
  Mus musculus (house mouse): Ddx47
  Drosophila melanogaster (fruit fly): pths
  Caenorhabditis elegans (nematode): T26G10.1
  Saccharomyces cerevisiae (budding yeast): RRP3
  Arabidopsis thaliana (thale cress): AT5G60990
  Rattus norvegicus (rat): Ddx47
  Danio rerio (zebrafish): ddx47
  Schizosaccharomyces pombe (fission yeast): rrp3
  Oryza sativa japonica (Japanese rice): OsJ_12029

Cross-references
  COG: COG0513
  GO: 0003724

References
  Sekiguchi T et al. NOP132 is required for proper nucleolus localization of DEAD-box RNA helicase DDX47. Nucleic Acids Res 34:4593-608 (2006) PMID:16963496
